L-lysyl(4)-[histone H3] (cpd42902) in ModelSEED biochemistry

Formed in:
- 3 O2 + 3 2-Oxoglutarate + N(6),N(6),N(6)-trimethyl-L-lysyl(4)-[histone H3] <=> 3 CO2 + 3 Succinate + 3 Formaldehyde + L-lysyl(4)-[histone H3] (rxn54821)
- O2 + 2-Oxoglutarate + N(6)-methyl-L-lysyl(4)-[histone H3] <=> CO2 + Succinate + Formaldehyde + L-lysyl(4)-[histone H3] (rxn54824)
- 2 H2O + 2 Sulfur-Acceptors + N(6),N(6)-dimethyl-L-lysyl(4)-[histone H3] <=> 2 Formaldehyde + 2 Donor-H2 + L-lysyl(4)-[histone H3] (rxn54830)
- H2O + Sulfur-Acceptors + N(6)-methyl-L-lysyl(4)-[histone H3] <=> Formaldehyde + Donor-H2 + L-lysyl(4)-[histone H3] (rxn54833)
Consumed in:
- 3 S-Adenosyl-L-methionine + L-lysyl(4)-[histone H3] <=> 3 S-Adenosyl-homocysteine + 3 H+ + N(6),N(6),N(6)-trimethyl-L-lysyl(4)-[histone H3] (rxn54834)
- S-Adenosyl-L-methionine + L-lysyl(4)-[histone H3] <=> S-Adenosyl-homocysteine + H+ + N(6)-methyl-L-lysyl(4)-[histone H3] (rxn54835)
- 2 S-Adenosyl-L-methionine + L-lysyl(4)-[histone H3] <=> 2 S-Adenosyl-homocysteine + 2 H+ + N(6),N(6)-dimethyl-L-lysyl(4)-[histone H3] (rxn55687)